Relations of Homo sapiens KAT6A in PhosphoSitePlus, through Pathway Commons

KAT6A has its phosphorylation controlled by AKT1 [PMID 23431171].